A KEGG ortholog group

Diseases:
- Congenital anomalies of kidney and urinary tract (H01867)

Functional classification:
- KEGG Orthology (KO) > Brite Hierarchies > Protein families: genetic information processing > Transcription factors
- Transcription factors > Eukaryotic type > Other transcription factors > T-box

The ortholog described above: T-box protein 18
KEGG ortholog K10183
Symbol: TBX18

Genes in model organisms:
- Homo sapiens (human): TBX18
- Mus musculus (house mouse): Tbx18
- Rattus norvegicus (rat): Tbx18
- Danio rerio (zebrafish): tbx18

References:
- Kapoor N et al. Transcriptional suppression of connexin43 by TBX18 undermines cell-cell electrical coupling in postnatal cardiomyocytes. J Biol Chem 286:14073-9 (2011) doi:10.1074/jbc.M110.185298
